Pathway figure: The working model of jasmonic acid transport and signaling pathway
Paper: Jasmonic Acid Signaling Pathway in Plants. Jingjun Ruan, et al. Int J Mol Sci. 2019 May;20(10):2479. PMC6566436, F2

Caption: The working model of jasmonic acid transport and signaling pathway. JAT1: jasmonic acid transfer protein1; SCF: Skp1, Cullin and F-box proteins; COI1: coronatine insensitive1; JAZ: jasmonate ZIM-domain protein; TF: transcription factor; TPL: TOPLESS protein; NINJA: NOVEL INTERACTOR OF JAZ; 26S: 26S proteasome.
